F2RL1 (coagulation factor II (thrombin) receptor-like 1)
Signalling relations curated in SPIKE. Organism: Homo sapiens.

- Member of: Rhodopsin-delta (family)
- Interacts with: CBL [PMID 15708858]